Schematic of common signalling pathways underlying activity-dependent and leptin-dependent synaptic plasticity
Leptin regulation of hippocampal synaptic function in health and disease. Andrew J. Irving, et al. Philos Trans R Soc Lond B Biol Sci. 2014 Jan 5;369(1633):20130155. PMC3843886, F2

Schematic of common signalling pathways underlying activity-dependent and leptin-dependent synaptic plasticity. During LTP, activation of NMDA receptors stimulates PI 3-kinase and subsequent inhibition of GSK3β at hippocampal CA1 synapses. Activation of this pathway promotes delivery of AMPA receptors to synapses which in turn results in a persistent increase in the efficacy of excitatory synaptic transmission (LTP). In a similar manner, following leptin binding to leptin receptors, the activity of PI 3-kinase is increased resulting in AMPA receptor exocytosis and a sustained increased in synaptic efficacy (leptin-induced LTP). Although neuronal leptin receptors are capable of inhibiting GSK3β, via PI 3-kinase, it is unclear if GSK3β plays a role in leptin-induced LTP. During LTD, stimulation of NMDA receptors activates PP1 leading to increased GSK3β activity and subsequent AMPA receptor endocytosis and LTD. Activation of the JAK2-STAT3 pathway has also recently been implicated in NMDA receptor-dependent LTD. Although the JAK2-STAT3 pathway is a key downstream target of neuronal leptin receptors, it is not known if this pathway plays a role in leptin-dependent synaptic plasticity. (Online version in colour.)

Automatic matches of the figure's words to Homo sapiens gene names (unchecked): JAK2, STAT3, GSK3B
